Pathway: malonyl-CoA biosynthesis
Organism: Schizosaccharomyces pombe (strain 972 / ATCC 24843) (Fission yeast)

Class: Lipid metabolism

Sub-pathway: malonyl-CoA from acetyl-CoA
Step 1 of 1: Acetyl-CoA carboxylase, gene cut6, UniProt P78820, EC 6.4.1.2, 6.3.4.14
  hydrogencarbonate + acetyl-CoA + ATP = malonyl-CoA + ADP + phosphate + H(+) [RHEA:11308]
  N(6)-biotinyl-L-lysyl-[protein] + hydrogencarbonate + ATP = N(6)-carboxybiotinyl-L-lysyl-[protein] + ADP + phosphate + H(+) [RHEA:13501]
  Cofactors: biotin, Mn(2+)
  Regulation: By phosphorylation.
  Location: Cytoplasm
